Text mining of the figure suggests these Homo sapiens genes: COX8A, ATP8A2, APRT, MFAP1, RBBP8, NUPR1

Caption: Pathway assembly of metabolome searcher output with heat maps of LC/MS data from the compounds file and the pathways file (tryptophan biosynthesis and asparagine biosynthesis I). This output is obtained by clicking on the pathway link for “asparagine biosynthesis I” inside the HTML file that brings up the pathway page at ProCyc. The heat maps are color-coded with green being 0, black the median value, and red the highest value within that data set. The heatmap number of 1 was at the initial time and number 2 was 24 hours later, which demonstrates the change in metabolites, from the MS list and visualized with the pathway and concentration.
Paper: Metabolome searcher: a high throughput tool for metabolite identification and metabolic pathway mapping directly from mass spectrometry and using genome restriction. A Ranjitha Dhanasekaran, et al. BMC Bioinformatics. 2015;16(1):62. PMC4347650, F5
Pathway figure: Pathway assembly of metabolome searcher output with heat maps of LC/MS data from the compounds file and the pathways file (tryptophan biosynthesis and asparagine biosynthesis I)
